maternal effect protein oskar
KEGG ortholog K18742
Symbol: OSK

[Functional classification]
* KEGG Orthology (KO) > Brite Hierarchies > Protein families: genetic information processing > Messenger RNA biogenesis
* Messenger RNA biogenesis > Eukaryotic type > mRNA surveillance and transport factors > Factors involved in mRNA localization > Factors that have mRNA localization signals

[Genes in model organisms]
* Drosophila melanogaster (fruit fly): osk

[References]
* Kim-Ha J et al. oskar mRNA is localized to the posterior pole of the Drosophila oocyte. Cell 66:23-35 (1991) PMID:2070416
